FAM83A and FAM83B: candidate oncogenes and TKI resistance mediators
FAM83A and FAM83B: candidate oncogenes and TKI resistance mediators. Steven Grant. J Clin Invest. 2012 Sep 4;122(9):3048-3051. PMC3428099, F1

Tyrosine kinases such as EGF are frequently dysregulated in cancer and signal downstream to multiple growth and survival pathways, including the RAS/RAF/MEK/ERK and the PI3K/AKT pathways. The prosurvival actions of these pathways are mediated, at least in part, through phosphorylation of proapoptotic and antiapoptotic BCL-2 family proteins (e.g., BIM, BAD, and MCL-1), leading to alterations in the relative abundance of as well as interactions between these proteins. Note that AKT acts indirectly to spare MCL-1 by inhibiting glycogen synthase kinase–mediated (GSK-mediated) MCL-1 phosphorylation and degradation. TKIs act by blocking EGF signaling to these key pathways, and modification of the balance between BCL-2 family proteins may contribute to TKI-mediated lethality. As shown by the dashed arrows, FAM83A and FAM83B could theoretically act downstream of EGF but upstream of BRAF and p85-PI3K to promote activation of these survival pathways, leading to attenuation of cell death. FAM83A and FAM83B may also, through a yet to be defined mechanism, modify the extent or tonicity of EGF signaling itself. By acting at sites downstream of EGF, FAM83A and FAM83B may thereby bypass the block to EFG survival signaling induced by TKIs, effectively relieving the cell of its addiction to this survival pathway. Such a phenomenon could theoretically be prevented by either developing inhibitors of FAM83A and/or FAM83B that interfere with their interactions with proteins such as BRAF or specifically targeting downstream components of the pathways responsible for the prosurvival actions of these proteins. Adapted with permission from Nature Reviews Cancer ().

Candidate Homo sapiens genes, from OCR of the figure and alias matching: EGF, EGFR, SACK1A, SACK1B, MTOR, BRAF, GRB2, BAD, MCL1, ELK1, MYC
